Relations of Homo sapiens ERCC3 in PhosphoSitePlus, through Pathway Commons

ERCC3 has its phosphorylation controlled by CSNK2A1 [PMID 15549133].